# Bid
Organism: Mus musculus
Protein name: BH3-interacting domain death agonist

Receptors in cell-cell communication lists:
Casp2 (Caspase-2): listed by Ding 2016
Casp3 (Caspase-3): listed by Ding 2016
Casp8 (Caspase-8): listed by Ding 2016